Transcription factor: ZBTB38 (zinc finger and BTB domain containing 38)
Species: Homo sapiens
Database: CollecTRI
Content: signed transcription factor to target gene interactions collected from curated and text-mined resources

Activated targets (1):
- TH (tyrosine hydroxylase): GEREDB; PMID 15713629

Targets with no sign in the literature, counted as activated by default (4):
- CALCA (calcitonin related polypeptide alpha): ExTRI; PMID 16115196
- CBFA2T3 (CBFA2/RUNX1 partner transcriptional co-repressor 3): ExTRI; PMID 23251453
- HP (haptoglobin): ExTRI; PMID 16115196
- MYOG (myogenin): ExTRI; PMID 21625269
